Reaction: Periplasmic lipopolysaccharide group O:XX with a very long O antigen polysaccharide [side 1] = Periplasmic lipopolysaccharide group O:XX with a very long O antigen polysaccharide [side 2]
Mass and charge balanced. Transport between compartments.
Compounds:
- Periplasmic lipopolysaccharide group O:XX with a very long O antigen polysaccharide (MNXM1092149; biggM:LPS4_VL)

The same reaction in each source database:
- BiGG: Periplasmic lipopolysaccharide group O:XX with a very long O antigen polysaccharide [model boundary] = Periplasmic lipopolysaccharide group O:XX with a very long O antigen polysaccharide [extracellular]
- BiGG: Periplasmic lipopolysaccharide group O:XX with a very long O antigen polysaccharide [extracellular] = Periplasmic lipopolysaccharide group O:XX with a very long O antigen polysaccharide [periplasm]

Names: Lipopolysaccharide with a very long O-antigenconsisting of 15 repeat unitsgroup O:4 export; Lipopolysaccharide with very long O-antigen consisting of 100 repeat units group O:4 lpt translocase via ATP binding cassette

Source identifiers: BiGG EX_LPS4_VL_e, BiGG LPS4TVL
MetaNetX MNXR156535
